Organism: Vibrio cholerae serotype O1 (strain M66-2)

Member: S-adenosylmethionine:tRNA ribosyltransferase-isomerase, gene queA (VCM66_0697), UniProt C3LSZ2, EC 2.4.99.17
  7-aminomethyl-7-carbaguanosine(34) in tRNA + S-adenosyl-L-methionine = epoxyqueuosine(34) in tRNA + adenine + L-methionine + 2 H(+) [RHEA:32155]
  Location: Cytoplasm
  Evidence for the pathway: by sequence model
Member: Queuine tRNA-ribosyltransferase, gene tgt (VCM66_0699), UniProt C3LSZ4, EC 2.4.2.29
  7-aminomethyl-7-carbaguanine + guanosine(34) in tRNA = 7-aminomethyl-7-carbaguanosine(34) in tRNA + guanine [RHEA:24104]
  Cofactors: Zn(2+)
  Evidence for the pathway: by sequence model

Pathway: tRNA-queuosine biosynthesis (trna modification) in Vibrio cholerae serotype O1 (strain M66-2).
